Organism: Azotobacter vinelandii (strain DJ / ATCC BAA-1303)

Sub-pathway: heme O from protoheme
Step 1 of 1: Protoheme IX farnesyltransferase, gene cyoE (Avin_00940), UniProt C1DG34, EC 2.5.1.141
  heme b + (2E,6E)-farnesyl diphosphate + H2O = Fe(II)-heme o + diphosphate [RHEA:28070]
  Location: Cell inner membrane; Multi-pass membrane protein
  Evidence for the pathway: by sequence model

Pathway: heme O biosynthesis (porphyrin-containing compound metabolism) in Azotobacter vinelandii (strain DJ / ATCC BAA-1303).
